Organism: Bacillus subtilis 168
Source: SubtiWiki

Genes in order:
1. yitG (BSU_10980): unknown
2. yitF (BSU_10970): unknown

Sigma factor: sigG

Operon: yitG to yitF operon
